Enzyme: Csnk2a1
Species: Rattus norvegicus
Database: iPTMnet
Note: the organism is that of the substrates

Substrates (phosphorylation sites) (1):
- L1cam (L1 cell adhesion molecule): S1183 (SIGNOR); PMID 8592152
